keto-D-fructose 1-phosphate (Homo sapiens): relations recorded in Recon X
These relations were computed from reaction records, so a cited paper may support only one of the underlying steps.

keto-D-fructose 1-phosphate is produced from D-fructose; D-glyceraldehyde; glycerone phosphate(2-).
keto-D-fructose 1-phosphate is used to produce D-glyceraldehyde; glycerone phosphate(2-).